Pathway figure: The Neurobiology of Depression, Ketamine and Rapid-Acting Antidepressants: Is it Glutamate Inhibition or Activation?
Paper: The Neurobiology of Depression, Ketamine and Rapid-Acting Antidepressants: Is it Glutamate Inhibition or Activation?. Chadi G. Abdallah, et al. Pharmacol Ther. 2018 Oct;190:148-158. PMC6165688, Figure 1
Candidate Homo sapiens genes, from OCR of the figure and alias matching: MFAP1

Caption: The synaptic CSP model proposes that synaptic dysconnectivity may be a common pathological pathway across psychiatric disorders with chronic stress component – as a predisposition, a trigger, or an outcome. In the PFC, chronic stress is believed to induce glial deficit, leading to reduced glutamate reuptake capacity and increased extrasynaptic glutamate levels and excitotoxicity. Subsequently, neuronal atrophy develops, resulting in overall reduction in glutamate neurotransmission, which reflects reduced dendritic length and branching, and reduction of spines and synapses density. In the remaining PFC synapses, the neurotransmission strength is also affected by reduced postsynaptic glutamate N-methyl-D-aspartate (NMDA) and α-amino-3-hydroxy-5-methyl-4-isoxazolepropionic acid receptor (AMPA) receptors. Ketamine reverses this PFC CSP within 24h of injection. It is thought that ketamine induces a transient (minutes-to-hours) postsynaptic glutamate activation, which leads to upregulation of neurotrophic signaling, increased protein synthesis, and sustained (days-to-weeks) restoration of synaptic connectivity. Abbreviations: EAAT = excitatory aminoacid transporter; Gln = glutamine; GluN1 = NMDA subtype 1; GluN2B = NMDA subtype 2B; Glu = glutamate. The figure was adapted with permission from the Emerge Research Program (emerge.care).
